Translational control by proteins associated with the eIF4 cap-binding complex
Translational Gene Regulation in Plants: A Green New Deal. Ricardo A. Urquidi-Camacho, et al. Wiley Interdiscip Rev RNA. ;11(6):e1597-e1597. PMC9258721, F6

CBE1 is an eIF4E binding protein that is phosphorylated in a TOR-dependent manner (). CERES likewise forms cap-binding complexes with eIF4E/iso4E, which lack eIF4G/iso4G ().Activity of the RNA helicase eIF4A is stimulated by MRF proteins, likely through phosphorylation through the TOR kinase pathway (based on ). In contrast, phosphorylation of eIF4A by cyclin-dependent kinase may inhibit eIF4A (after Hutchins et al., 2004 and ). The RNA binding protein SOAR1 inhibits translation initiation, likely by disrupting the interaction between eIF4G and poly(A) binding proteins. SOAR1 can also bind directly to mRNAs such as the one for ABI5, an abscisic acid-signaling transcription factor (after Mei et al., 2014 and ). The jasmonic acid inducible protein JIP60 in barley undergoes proteolytic cleavage upon methyl-jasmonate (MeJA) treatment, which liberates a domain resembling ribosome inactivating protein (RIP30) and an eIF4E-like domain. Uncleaved JIP60 also induces the dissociation of the 80S subunit by an unknown mechanism (after ). MRF: MA3-containing translation regulatory factor; CDKA: Cyclin-dependent kinase A; eIF: Eukaryotic initiation factor; SOAR1: Suppressor of the ABA Receptor-overexpressor 1; JIP: Jasmonate-induced protein; RIP: Ribosome inactivating protein. Some of the findings presented in this figure are correlative or based on circumstantial evidence.
